RHEA:23188: 1,3-propanediol dehydrogenase

Enzyme classification: EC 1.1.1.202, 1,3-propanediol dehydrogenase
Equation: propane-1,3-diol + NAD(+) = 3-hydroxypropanal + NADH + H(+)
Left side:
- propane-1,3-diol: CHEBI:16109; formula C3H8O2, charge 0; SMILES OCCCO
- NAD(+) [NAD(1−)]: CHEBI:57540; formula C21H26N7O14P2, charge -1; SMILES NC(=O)c1ccc[n+]([C@@H]2O[C@H](COP(=O)([O-])OP(=O)([O-])OC[C@H]3O[C@@H](n4cnc5c(N)ncnc54)[C@H](O)[C@@H]3O)[C@@H](O)[C@H]2O)c1
Right side:
- 3-hydroxypropanal: CHEBI:17871; formula C3H6O2, charge 0; SMILES O=CCCO
- NADH [NADH(2−)]: CHEBI:57945; formula C21H27N7O14P2, charge -2; SMILES NC(=O)C1=CN([C@@H]2O[C@H](COP(=O)([O-])OP(=O)([O-])OC[C@H]3O[C@@H](n4cnc5c(N)ncnc54)[C@H](O)[C@@H]3O)[C@@H](O)[C@H]2O)C=CC1
- H(+) [hydron]: CHEBI:15378; formula H, charge 1; SMILES [H+]
Reaction SMILES (left to right): OCCCO.NC(=O)C1=CC=C[N+]([C@@H]2O[C@H](COP(=O)([O-])OP(=O)([O-])OC[C@H]3O[C@@H](N4C=NC5=C4N=CN=C5N)[C@H](O)[C@@H]3O)[C@@H](O)[C@H]2O)=C1>>[H]C(=O)CCO.NC(=O)C1=CN([C@@H]2O[C@H](COP(=O)([O-])OP(=O)([O-])OC[C@H]3O[C@@H](N4C=NC5=C4N=CN=C5N)[C@H](O)[C@@H]3O)[C@@H](O)[C@H]2O)C=CC1.[H+]
Status: approved, chemically balanced.
Gene Ontology function: GO:0047516 1,3-propanediol dehydrogenase activity
Cross-references: MetaCyc 13-PROPANEDIOL-DEHYDROGENASE-RXN; KEGG R03119

Enzymes curated in Swiss-Prot (2 proteins, 2 organisms):
- Citrobacter freundii: dhaT, 1,3-propanediol dehydrogenase (P45513; physiological direction right-to-left; experimental; PMID:7721705)
- Klebsiella pneumoniae: dhaT, 1,3-propanediol dehydrogenase (Q59477; by similarity)

Literature: PMID:7721705, PMID:9311132, PMID:19011020
